Relations of Homo sapiens FAM180A in Comparative Toxicogenomics Database, through Pathway Commons
Gene-to-gene relations here were derived automatically, often by joining two papers through a shared chemical. They need not mean that one gene acts on the other.

FAM180A has its expression controlled by TRIM33.
FAM180A is affected by CGP 52608 [PMID 28238834]; Dasatinib [PMID 20579391]; Lactic Acid [PMID 30851411]; aflatoxin B1 [PMID 27153756]; arsenite(3-) [PMID 23974009]; atrazine [PMID 22378314]; benzo[a]pyrene [PMID 27901495]; bisphenol A [PMID 24465770, 27685785, 30951980, 31601247, 32156529]; daidzein [PMID 27424125]; daidzein 7-O-beta-D-glucoside [PMID 27424125]; genistein [PMID 27424125]; genistein 7-O-beta-D-glucoside [PMID 27424125]; glycitein [PMID 27424125]; glycitin [PMID 27424125]; valproic acid [PMID 29154799].
FAM180A is in a complex with RORA.